Peptidoglycan biosynthesis in Proteus mirabilis (strain HI4320)

Class: Cell wall biogenesis

Member: D-alanine--D-alanine ligase, gene ddl (PMI1243), UniProt B4ETX3, EC 6.3.2.4
  2 D-alanine + ATP = D-alanyl-D-alanine + ADP + phosphate + H(+) [RHEA:11224]
  Cofactors: Mg(2+), Mn(2+)
  Location: Cytoplasm
  Function: Cell wall formation.
  Evidence for the pathway: by sequence model
Member: Phospho-N-acetylmuramoyl-pentapeptide-transferase, gene mraY (PMI2073), UniProt B4F114, EC 2.7.8.13
  UDP-N-acetyl-alpha-D-muramoyl-L-alanyl-gamma-D-glutamyl-meso-2,6-diaminopimeloyl-D-alanyl-D-alanine + di-trans,octa-cis-undecaprenyl phosphate = di-trans,octa-cis-undecaprenyl diphospho-N-acetyl-alpha-D-muramoyl-L-alanyl-D-glutamyl-meso-2,6-diaminopimeloyl-D-alanyl-D-alanine + UMP [RHEA:28386]
  Cofactors: Mg(2+)
  Location: Cell inner membrane; Multi-pass membrane protein
  Function: Catalyzes the initial step of the lipid cycle reactions in the biosynthesis of the cell wall peptidoglycan: transfers peptidoglycan precursor phospho-MurNAc-pentapeptide from UDP-MurNAc-pentapeptide onto the lipid carrier undecaprenyl phosphate, yielding undecaprenyl-pyrophosphoryl-MurNAc-pentapeptide, known as lipid I.
  Evidence for the pathway: by sequence model
Member: UDP-N-acetylglucosamine 1-carboxyvinyltransferase, gene murA (PMI3661), UniProt B4EXL1, EC 2.5.1.7
  phosphoenolpyruvate + UDP-N-acetyl-alpha-D-glucosamine = UDP-N-acetyl-3-O-(1-carboxyvinyl)-alpha-D-glucosamine + phosphate [RHEA:18681]
  Location: Cytoplasm
  Function: Cell wall formation. Adds enolpyruvyl to UDP-N-acetylglucosamine.
  Evidence for the pathway: by sequence model
Member: UDP-N-acetylmuramate--L-alanine ligase, gene murC (PMI2069), UniProt B4F110, EC 6.3.2.8
  UDP-N-acetyl-alpha-D-muramate + L-alanine + ATP = UDP-N-acetyl-alpha-D-muramoyl-L-alanine + ADP + phosphate + H(+) [RHEA:23372]
  Location: Cytoplasm
  Function: Cell wall formation.
  Evidence for the pathway: by sequence model
Member: UDP-N-acetylglucosamine--N-acetylmuramyl-(pentapeptide) pyrophosphoryl-undecaprenol N-acetylglucosamine transferase, gene murG (PMI2070), UniProt B4F111, EC 2.4.1.227
  di-trans,octa-cis-undecaprenyl diphospho-N-acetyl-alpha-D-muramoyl-L-alanyl-D-glutamyl-meso-2,6-diaminopimeloyl-D-alanyl-D-alanine + UDP-N-acetyl-alpha-D-glucosamine = di-trans,octa-cis-undecaprenyl diphospho-[N-acetyl-alpha-D-glucosaminyl-(1->4)]-N-acetyl-alpha-D-muramoyl-L-alanyl-D-glutamyl-meso-2,6-diaminopimeloyl-D-alanyl-D-alanine + UDP + H(+) [RHEA:31227]
  Location: Cell inner membrane; Peripheral membrane protein; Cytoplasmic side
  Function: Cell wall formation. Catalyzes the transfer of a GlcNAc subunit on undecaprenyl-pyrophosphoryl-MurNAc-pentapeptide (lipid intermediate I) to form undecaprenyl-pyrophosphoryl-MurNAc-(pentapeptide)GlcNAc (lipid intermediate II).
  Evidence for the pathway: by sequence model
Member: Glutamate racemase, gene murI (PMI3247), UniProt B4F1H6, EC 5.1.1.3
  L-glutamate = D-glutamate [RHEA:12813]
  Evidence for the pathway: by sequence model
